KCNN4 (Homo sapiens): relations recorded in HumanCyc
These relations were computed from reaction records, so a cited paper may support only one of the underlying steps.

KCNN4 catalyses a step that follows the step catalysed by ATP1A1 [PMID 2430951, 2477373, 2559024, 2838329, 8798450, 8918259 and 64 more]; ATP1A2 [PMID 2430951, 2477373, 2559024, 2838329, 8798450, 8918259 and 64 more]; ATP1A3 [PMID 2430951, 2477373, 2559024, 2838329, 8798450, 8918259 and 64 more]; ATP1A4 [PMID 2430951, 2477373, 2559024, 2838329, 8798450, 8918259 and 64 more]; ATP1B1 [PMID 2430951, 2477373, 2559024, 2838329, 8798450, 8918259 and 64 more]; ATP1B2 [PMID 2430951, 2477373, 2559024, 2838329, 8798450, 8918259 and 64 more]; ATP1B3 [PMID 2430951, 2477373, 2559024, 2838329, 8798450, 8918259 and 64 more]; FXYD2 [PMID 2430951, 2477373, 2559024, 2838329, 8798450, 8918259 and 64 more]; NKAIN1; NKAIN2; NKAIN3; NKAIN4.
KCNN4 catalyses a step that precedes the step catalysed by ATP1A1 [PMID 2430951, 2477373, 2559024, 2838329, 8798450, 8918259 and 64 more]; ATP1A2 [PMID 2430951, 2477373, 2559024, 2838329, 8798450, 8918259 and 64 more]; ATP1A3 [PMID 2430951, 2477373, 2559024, 2838329, 8798450, 8918259 and 64 more]; ATP1A4 [PMID 2430951, 2477373, 2559024, 2838329, 8798450, 8918259 and 64 more]; ATP1B1 [PMID 2430951, 2477373, 2559024, 2838329, 8798450, 8918259 and 64 more]; ATP1B2 [PMID 2430951, 2477373, 2559024, 2838329, 8798450, 8918259 and 64 more]; ATP1B3 [PMID 2430951, 2477373, 2559024, 2838329, 8798450, 8918259 and 64 more]; FXYD2 [PMID 2430951, 2477373, 2559024, 2838329, 8798450, 8918259 and 64 more]; NKAIN1; NKAIN2; NKAIN3; NKAIN4.
KCNN4 controls transport of the chemical potassium(1+) [PMID 9023774, 9230439, 9452476, 9831708, 10025409, 10219239 and 51 more].